Candidate Homo sapiens genes, from OCR of the figure and alias matching: IL1B, CXCL8, IL16

Caption: Proposed working model. Lnc-SLC4A1-1 recruits NF-κB to upregulate CXCL8 and induces the release of TNF-α and IL1β following activation of the inflammation response in trophoblast cells, which might be involved in the URPL.
Paper: The enhancer RNA lnc-SLC4A1-1 epigenetically regulates unexplained recurrent pregnancy loss (URPL) by activating CXCL8 and NF-kB pathway. Zhenyao Huang, et al. EBioMedicine. 2018 Dec;38:162-170. PMC6306333, F5
Pathway figure: Proposed working model
